# Enoyl-CoA delta isomerase 2, mitochondrial (gene ECI2, UniProt O75521, HMDBP07372, locus 6p24.3); also called D3,D2-enoyl-CoA isomerase, DBI-related protein 1, DRS-1, Delta(3),delta(2)-enoyl-CoA isomerase, Diazepam-binding inhibitor-related protein 1, Dodecenoyl-CoA isomerase, Hepatocellular carcinoma-associated antigen 88, Renal carcinoma antigen NY-REN-1, pECI, Peroxisomal 3,2-trans-enoyl-CoA isomerase

Organism: Homo sapiens
Type: enzyme
EC: 5.3.3.8
Location: Isoform 2:Peroxisome matrix
General function: Involved in acyl-CoA binding
Specific function: Able to isomerize both 3-cis and 3-trans double bonds into the 2-trans form in a range of enoyl-CoA species. Has a preference for 3-trans substrates (By similarity).
Domains: ECH (PF00378), ACBP (PF00887)

## Reactions
(3Z)-dodec-3-enoyl-CoA = (2E)-Dodecenoyl-CoA (experimental data)
cis,cis-3,6-Dodecadienoyl-CoA = trans,cis-Lauro-2,6-dienoyl-CoA (experimental data; R04756)

## Associated metabolites
cis,cis-3,6-Dodecadienoyl-CoA; trans,cis-Lauro-2,6-dienoyl-CoA; (2E)-Dodecenoyl-CoA; 3Z-dodecenoyl-CoA; Palmityl-CoA; Heptadecanoyl CoA; Stearoyl-CoA; Eicosanoyl-CoA; Acetyl-CoA; Propionyl-CoA; Butyryl-CoA; Pentanoyl-CoA; Heptanoyl-CoA; Octanoyl-CoA; Nonanoyl-CoA; Decanoyl-CoA (n-C10:0CoA); Undecanoyl-CoA; Lauroyl-CoA; Tetracosanoyl-CoA; Crotonoyl-CoA; Glutaconyl-CoA; trans-2-Hexenoyl-CoA; (2E)-Octenoyl-CoA; (2E)-Decenoyl-CoA; (2E)-Tetradecenoyl-CoA; Isobutyryl-CoA; 2-Methylhexanoyl-CoA; Isovaleryl-CoA; Pristanoyl-CoA; 2-Methylbutyryl-CoA; Acrylyl-CoA; (2E)-Hexadecenoyl-CoA; trans-Octadec-2-enoyl-CoA; Hexanoyl-CoA

## Pathways
fatty acid metabolism; Peroxisome (map04146)

## Gene Ontology
Biological process: fatty acid catabolic process
Cellular component: mitochondrion; peroxisomal matrix
Function: binding; catalytic activity; lipid binding; fatty acid binding; acyl-coa binding
Molecular function: fatty-acyl-CoA binding; dodecenoyl-CoA delta-isomerase activity
Process: metabolic process

## References
PMID 14574404, PMID 14702039, PMID 15489334, PMID 19608861, PMID 11230166, PMID 10508479, PMID 11256614, PMID 10354522, PMID 10419495, PMID 12097419, PMID 15217832